a 5'-end adenosine-5'-diphospho-5'-ribonucleotide-tRNA(His) (cpd42589) in ModelSEED biochemistry

Formed in:
- ATP + H+ + a 5'-end ribonucleotide-tRNA(His) <=> PPi + a 5'-end adenosine-5'-diphospho-5'-ribonucleotide-tRNA(His) (rxn53722)
Consumed in:
- GTP + a 5'-end adenosine-5'-diphospho-5'-ribonucleotide-tRNA(His) <=> AMP + H+ + a 5'-end triphospho-guanosine-ribonucleotide-tRNA(His) (rxn53723)